Pathway figure: Cellular anti-cancer/anti-tumor effects of metformin: The hydrophilic and cationic metformin is transported into the cell via the organic cation transporters (OCT), which support the intracellular accumulation of metformin
Paper: Metformin: The Answer to Cancer in a Flower? Current Knowledge and Future Prospects of Metformin as an Anti-Cancer Agent in Breast Cancer. Samson Mathews Samuel, et al. Biomolecules. 2019 Dec;9(12):846. PMC6995629, F2
Text mining of the figure suggests these Mus musculus genes: Irs1, Rs1, Acc

Caption: Cellular anti-cancer/anti-tumor effects of metformin: The hydrophilic and cationic metformin is transported into the cell via the organic cation transporters (OCT), which support the intracellular accumulation of metformin. The anti-proliferative activity of metformin in several cancers is at least in part attributed to its ability to reduce the levels of insulin/IGF1, which in turn inhibits the insulin/IGF1 mediated molecular pathways that support tumor initiation and progression. Metformin treatment directly activates AMPK and the ‘AMPK dependent’ effects include inhibition of c-Myc, NF-κB, and mammalian target of rapamycin-C1 (mTORC1) pathways and acetyl Co-A carboxylase (ACC)-dependent lipogenesis pathways while activating the p53 pathway and DICER-mediated miRNA synthesis. Metformin, albeit at high concentrations, is also known to inhibit the mitochondrial Complex 1 of the electron transport chain (ETC) thereby reducing ATP, levels which increases the AMP/ATP ratio further leading to AMPK activation. A decrease in ATP/energy levels can also lead to mismanaged protein folding mechanisms leading to the accumulation of unfolded or misfolded proteins and prolonged unfolded protein response (UPR) without rectification of endoplasmic stress triggers apoptosis through multiple mechanisms, which include activation of UPR mediated apoptotic/death signaling and activation of autophagy and subsequent autophagic cell death. AMPK independent metformin treatment-associated anti-cancer effects are mediated by Rag GTPases, REDD1, and STAT3. Overall metformin treatment in cancer cells causes translational inactivation, cell-cycle arrest, inactivation of cell proliferation and migration, inhibition of UPR, promotes apoptosis, inhibits EMT, invasion, and metastasis, and increases susceptibility to chemotherapy/radiation therapy.
